CRSP-Mediator 2 complex
Homo sapiens, CORUM

The CRSP-Med 2 complex is a promotor-selective coactivator. It cannot activate transcription from a VDR-responsive promoter, which needs coactivator recruitment by Med220. Several identical subunits appear in protein complexes like DRIP/ARC, CRSP, NAT, PC2, SMCC and Mediator, indicating that unique classes of transcription activators may share common sets or subsets of cofactors. Two other subunits of the complex were found in the analysis, which have not been further characterized: p97 and p26.

Synonyms: CRSP-Med 2 complex
Functions: protein binding; nucleus; positive regulation of DNA-templated transcription; regulation of DNA-binding transcription factor activity
Purification: affinity chromatography technology; cosedimentation through density gradient; electron microscopy
Reference: PMID 15175162

Subunits (10):
- MED6 (mediator complex subunit 6): Mediator of RNA polymerase II transcription subunit 6
- MED7 (mediator complex subunit 7): Mediator of RNA polymerase II transcription subunit 7
- MED17 (mediator complex subunit 17): Mediator of RNA polymerase II transcription subunit 17
- MED16 (mediator complex subunit 16): Mediator of RNA polymerase II transcription subunit 16
- MED14 (mediator complex subunit 14): Mediator of RNA polymerase II transcription subunit 14
- MED15 (mediator complex subunit 15): Mediator of RNA polymerase II transcription subunit 15
- MED23 (mediator complex subunit 23): Mediator of RNA polymerase II transcription subunit 23
- MED18 (mediator complex subunit 18): Mediator of RNA polymerase II transcription subunit 18
- MED4 (mediator complex subunit 4): Mediator of RNA polymerase II transcription subunit 4
- MED24 (mediator complex subunit 24): Mediator of RNA polymerase II transcription subunit 24
